Pathway figure: Three main signal transduction pathways associated with GPR120/FFAR4 stimulation: —ANTI-INFLAMMATORY EFFECTS via beta-arrestin 2 (ARRB2) signaling in immune pro-inflammatory cells
Paper: Potential Therapeutic Exploitation of G Protein-Coupled Receptor 120 (GPR120/FFAR4) Signaling in Obesity-Related Metabolic Disorders. Dariusz Szukiewicz, et al. Int J Mol Sci. 2025 Mar;26(6). PMC11941992, F2
Possible Homo sapiens genes, matched automatically to the figure's text: FAS, TLR4, TAB1, NLRP3, GIP, CD4

Caption: The three main signal transduction pathways associated with GPR120/FFAR4 stimulation: —ANTI-INFLAMMATORY EFFECTS via beta-arrestin 2 (ARRβ2) signaling in immune pro-inflammatory cells. After receptor stimulation, the adapter protein ARRβ2 is recruited, which, after forming a complex with GPR120, leads to the desensitization of GPR120 as well as other receptors [e.g., Toll-like receptor 4 (TLR4), interleukin 1 receptor (IL1R), and tumor necrosis factor receptor (TNFR)] to pro-inflammatory stimuli. The GPR120- ARRβ2 complex internalizes and interacts with TGF-β-activated kinase 1 (MAP3K7)-binding protein 1 (TAB1) and NLRP3 [nucleotide-binding oligomerization domain (NOD), leucine-rich repeat (LRR)-containing protein (NLR) family member 3] inflammasome, which leads to the inhibition of the subsequent inflammatory cascade. Nuclear factor kappa-light-chain-enhancer of activated B cells (NF-кB) essential modulator (NEMO) ubiquitination, which is crucial for the activation of the canonical NF-κB signaling pathway, does not occur. A decrease in the concentration of pro-inflammatory cytokines indirectly modulates adipose tissue cell functions by reducing insulin resistance and, consequently, stimulating glucose uptake [82,94,95,96,97,98]. —METABOLIC EFFECTS via classical Gα q/11 signaling. In this pathway, omega-3-fatty acids (Ω-3 FAs), acting as a ligand and agonist of GPR120, activate the Gαq/11-linked phospholipase C-beta (PLCβ). After PLCβ activation, phosphatidylinositol 4,5-bisphosphate (PIP2) hydrolyzes into diacyl glycerol (DAG) and inositol 1,4,5-trisphosphate (IP3), which serve as second messengers. IP3 binds to receptors, the conformational changes of which, after activation, lead to the mobilization of calcium ions (Ca2+) from intracellular stores. The following cytosolic Ca2+ influx stimulates the release of both cholecystokinin (CCK) and incretin hormones, including glucagon-like peptide-1 (GLP-1) and gastric inhibitory polypeptide (GIP, also known as glucose-dependent insulinotropic polypeptide). Incretin hormones support the survival and proliferation of pancreatic β-cells, which translates into increased insulin secretion. Moreover, the increase in Ca2+ concentration activates the phosphoinositide 3-kinase (PI3K) pathway including Akt, which stimulates downstream anabolic signaling, favoring cell growth (adipogenesis), proliferation, (angiogenesis), and survival. Upregulated glucose transporter type 4 (GLUT4) activity promotes increased glucose uptake, whereas augmented vascular endothelial growth factor (VEGF) expression induced by NF-кB enhances angiogenesis. Increased DAG synthesis activates protein kinase C (PKC), which results in the further activation of various intracellular signal transduction systems, including extracellular signal-regulated kinases ERK1 and ERK2 (ERK1/2). ERK1/2 has anti-apoptotic effects promoting cell growth and survival and indirectly reduces ghrelin activity by inhibiting proprotein convertase 1/3 (PC1/3), an enzyme necessary for the cleavage of pro-ghrelin into mature ghrelin in the Golgi apparatus [91,92,93,96,99,100,101,102,103,104]. —METABOLIC EFFECTS via Gα i/o signaling. Gαi/o affects related signaling pathways through the inhibition of adenylate cyclase (AC) activity, influencing intracellular cyclic adenosine 3,5-monophosphate (cAMP) levels in ghrelin-producing cells with a subsequent decrease in ghrelin synthesis. In this mechanism, the inhibitory effect of ghrelin on insulin secretion in pancreatic islet β-cells is reduced [99,105]. a PC1/3 is synthesized and expressed in a variety of tissues such as the neuroendocrine cells in the arcuate and paraventricular nuclei of the hypothalamus, the enteroendocrine cells (gut), and in β cells of the pancreas. b CCK is produced in the intestinal epithelial endocrine I-cells of the small intestine (mainly in the duodenum) and various neurons in the gastrointestinal tract and central nervous system (CNS). c GLP-1 and GIP are produced in the intestinal epithelial endocrine L cells and K cells, respectively. Since 2003, when Fredriksson et al. discovered the GPR120/FFAR4 protein [43,106], interest in this receptor has consistently increased as further reports of the anti-inflammatory and metabolic effects of its agonists have appeared [99,107,108,109,110,111,112]
